3,4-dihydroxyphenylacetate:oxygen 2,3-oxidoreductase (decyclizing)
KEGG reaction R03303

Equation
3,4-Dihydroxyphenylacetate + Oxygen <=> 2-Hydroxy-5-carboxymethylmuconate semialdehyde

Compounds
  Oxygen (C00007, O2)
  3,4-Dihydroxyphenylacetate (C01161, C8H8O4)
  2-Hydroxy-5-carboxymethylmuconate semialdehyde (C04642, C8H8O6)

Substrate-product pairs
  3,4-Dihydroxyphenylacetate / 2-Hydroxy-5-carboxymethylmuconate semialdehyde (RC00643)

Pathways
  Tyrosine metabolism (map00350)
  Metabolic pathways (map01100)
  Microbial metabolism in diverse environments (map01120)
  Degradation of aromatic compounds (map01220)

Modules
  Homoprotocatechuate degradation, homoprotocatechuate => 2-oxohept-3-enedioate (M00533)

Enzymes
  3,4-dihydroxyphenylacetate 2,3-dioxygenase (EC 1.13.11.15)

Orthologs
  3,4-dihydroxyphenylacetate 2,3-dioxygenase (hpaD, hpcB, K00455)

Cross-references
  RHEA: 15636
